MNXR118209: reaction in the MetaNetX namespace

Reaction: FADH2 + 2 H(+) + 15-oxo spinosyn macrolactone = FAD + spinosyn macrolactone
Mass and charge balanced.
Compounds:
- FADH2 (MNXM1105762; chebi:58307), C27H33N9O15P2, charge -2, SMILES CC1=CC2=C(C=C1C)N(C[C@H](O)[C@H](O)[C@H](O)COP(=O)([O-])OP(=O)([O-])OC[C@H]1O[C@@H](N3C=NC4=C3N=CN=C4N)[C@H](O)[C@@H]1O)C1=C(N2)C(=O)NC(=O)N1
- H(+) (MNXM1; mnx:PROTON), H, charge 1, SMILES [H+]
- 15-oxo spinosyn macrolactone (MNXM97373; metacycM:CPD-14627), C24H36O6, charge 0, SMILES CC[C@H]1CCC[C@H](O)[C@@H](C)C(=O)C/C=C/[C@H](O)C[C@H](O)C/C=C/C=C/C=C/C(=O)O1
- FAD (MNXM1364149; chebi:57692), C27H33N9O15P2, charge 0, SMILES CC1=CC2=C(C=C1C)N(C[C@H](O)[C@H](O)[C@H](O)COP(=O)(O)OP(=O)(O)OC[C@H]1O[C@@H](N3C=NC4=C3N=CN=C4N)[C@H](O)[C@@H]1O)C1=NC(=O)NC(=O)C1=N2
- spinosyn macrolactone (MNXM819874; metacycM:CPD-14625), C24H38O6, charge 0, SMILES CC[C@H]1CCC[C@H](O)[C@@H](C)[C@H](O)C/C=C/[C@H](O)C[C@H](O)C/C=C/C=C/C=C/C(=O)O1

The same reaction in each source database:
- MetaCyc RXN-13626: spinosyn macrolactone + FAD + H+ => 15-oxo spinosyn macrolactone + FADH2
- ModelSEED rxn43342: FAD + (3E,5E,7E,10R,12R,13E,16R,17R,18S,22S)-22-ethyl-10,12,16,18-tetrahydroxy-17-methyl-1-oxacyclodocosa-3,5,7,13-tetraen-2-one = FADH2 + (3E,5E,7E,10R,12R,13E,17R,18S,22S)-22-ethyl-10,12,18-trihydroxy-17-methyl-1-oxacyclodocosa-3,5,7,13-tetraene-2,16-dione
